Relations of Homo sapiens 2-methylbutanoyl-CoA(4-) in Recon X, through Pathway Commons
These relations were computed from reaction records, so a cited paper may support only one of the underlying steps.

2-methylbutanoyl-CoA(4-) is produced from 2-methylcrotonoyl-CoA(4-) [PMID 6401712]; 3-methyl-2-oxovalerate [PMID 1429740, 2914958]; N-(2-methylbutanoyl)glycine [PMID 3707752]; S(8)-(2-methylbutanoyl)dihydrolipoamide [PMID 1943690]; coenzyme A(4-) [PMID 1429740, 1943690, 2914958, 3707752]; ubiquinol-10 [PMID 6401712].
2-methylbutanoyl-CoA(4-) is used to produce 2-methylcrotonoyl-CoA(4-) [PMID 6401712, 11013134]; N-(2-methylbutanoyl)glycine [PMID 3707752]; coenzyme A(4-) [PMID 3707752]; ubiquinol-10 [PMID 6401712].
2-methylbutanoyl-CoA(4-) reacts with FAD [PMID 11013134]; coenzyme Q10 [PMID 6401712]; glycine [PMID 3707752].